Paper: PMC9230109
Pathway figure: Ethnobotanical Uses, Phytochemical Composition, Biosynthesis, and Pharmacological Activities of Carpesium abrotanoides L. (Asteraceae)
